Enzyme: taxol side chain-2'-hydroxylase
EC 1.14.14.193
Class: Oxidoreductases > Acting on paired donors, with incorporation or reduction of molecular oxygen > With reduced flavin or flavoprotein as one donor, and incorporation of one atom of oxygen into the other donor
Systematic name: 3'-N-debenzoyl-2'-deoxytaxol,[reduced NADPH-hemoprotein reductase]:oxygen oxidoreductase (2'-hydroxylating)
Also called: CYP73A171; T2'OH; TB506

Reaction:
  3'-N-debenzoyl-2'-deoxytaxol + [reduced NADPH-hemoprotein reductase] + O2 = 3'-N-debenzoyltaxol + [oxidized NADPH-hemoprotein reductase] + H2O

Reactions in KEGG:
  3'-N-Debenzoyl-2'-deoxytaxol + [Reduced NADPH---hemoprotein reductase] + Oxygen <=> 3'-N-Debenzoyltaxol + [Oxidized NADPH---hemoprotein reductase] + H2O (R08173)

Substrates:
  3'-N-debenzoyl-2'-deoxytaxol; [reduced NADPH-hemoprotein reductase]; O2

Products:
  3'-N-debenzoyltaxol; [oxidized NADPH-hemoprotein reductase]; H2O

Pathways:
  Diterpenoid biosynthesis (map00904)
  Metabolic pathways (map01100)
  Biosynthesis of secondary metabolites (map01110)

Comment:
  A cytochrome-P-450 (heme thiolate) enzyme isolated from the plant Taxus x media. The penultimate step in paclitaxel (taxol) biosynthesis.

Orthologs:
  taxol side chain-2'-hydroxylase (TB506, K28368)

History:
  EC 1.14.14.193 created 2025

References:
  Sanchez-Munoz R et al. A Novel Hydroxylation Step in the Taxane Biosynthetic Pathway: A New Approach to Paclitaxel Production by Synthetic Biology. Front Bioeng Biotechnol 8:410 (2020) PMID:32528936
  Long RM and Croteau R. Preliminary assessment of the C13-side chain 2'-hydroxylase involved in taxol biosynthesis. Biochem Biophys Res Commun 338:410-7 (2005) PMID:16137660
